Organism: Oryctolagus cuniculus
Source: PhosphoSitePlus kinase-substrate dataset
Notation: residue and position, then seven residues on each side, with modifiable residues in lower case

Substrates (2):
- OSBP (oxysterol binding protein): S242 TALQRSLsELESLKL (in vivo and in vitro, human kinase)
- CACNA1C (calcium voltage-gated channel subunit alpha1 C): S1928 ASLGRRAsFHLECLK in CAC1F_C (in vitro, human kinase)

Kinase: PRKD1 (protein kinase D1)
